Organism: Arabidopsis thaliana
Source: AraCyc PMN 17

Reactions in order:
1. gibberellin A12 + 2-oxoglutarate + dioxygen => gibberellin A15 (open lactone form) + succinate + CO2 (EC 1.14.11)
   enzyme: gibberellin 20-oxidase, encoded by GA20ox1 (AT4G25420); evidence: PMID 7630935, 2236013. Note: The isoform GA20OX1 of Arabidopsis thaliana gibberellin 20-oxidase (GA 20-oxidase) was expressed in E. coli. The bacterial cell lysate containing the recombinant GA 20-oxidase could convert GA12 mostly into GA15 and GA9 although GA24, as well as trace amounts of GA25. Additionally, GA20X1 was able to use GA53 as substrate albeit with lesser efficiency [PMID 7630935]. Nonetheless when GA53 was used as substrate, only GA44 was detected as a product of the reaction. This is in contrast to the activity of Pisum sativum gibberellin 20-oxidase, which could convert GA53 into several gibberellins of the early 13-hydroxylation branch of the gibberellin biosynthesis pathway. At the time of this review, this enzyme has not been further characterized.
   enzyme: gibberellin 20-oxidase, encoded by GA20ox2 (AT5G51810); evidence: PMID 7630935. Note: The isoform GA20OX2 of Arabidopsis thaliana gibberellin 20-oxidase (GA 20-oxidase) was expressed in E. coli. The bacterial cell lysate containing the recombinant GA 20-oxidase converts GA12 mostly into GA9 with only minute amounts of GA15, GA24 and GA25. Additionally, GA20X2 was able to use GA53 as substrate albeit with lesser efficiency [PMID 7630935]. Nonetheless when GA53 was used as substrate, only GA44 was detected as a product of the reaction. This is in contrast to the activity of Pisum sativum gibberellin 20-oxidase, which could convert GA53 into several gibberellins of the early 13-hydroxylation branch of the gibberellin biosynthesis pathway. At the time of this review, this enzyme has not been further characterized.
   enzyme: gibberellin A12 20-oxidase, encoded by GA20ox5 (AT1G44090)
   enzyme: gibberellin 20-oxidase, encoded by GA20ox3 (AT5G07200); evidence: PMID 7630935. Note: The isoform GA20OX3 of Arabidopsis thaliana gibberellin 20-oxidase (GA 20-oxidase) was expressed in E. coli. The bacterial cell lysate containing the recombinant GA 20-oxidase efficiently converts GA12 mostly into GA9 (95%) as well as small amounts of GA25 (5%). Unlike the two Arabidopsis GA 20-oxidase GA20OX1 and GA20OX2, no traces of GA15 GA24 were detected [PMID 7630935]. Additionally, of the three Arabidopsis GA20X mentioned here, GA20OX3 was the only one that could convert GA53 relatively efficiently [PMID 7630935]. The conversion of GA53 led to the production of GA44 as well as small amounts of GA19 and GA20. At the time of this review, this enzyme has not been further characterized.
   enzyme: gibberellin 20-oxidase, encoded by GA20ox4 (AT1G60980)
   enzyme: enzyme, encoded by AT4G23340
2. gibberellin A15 (open lactone form) + dioxygen + 2-oxoglutarate => gibberellin A24 + H2O + CO2 + succinate (EC 1.14.20)
   enzyme: gibberellin 20-oxidase, encoded by GA20ox1 (AT4G25420); evidence: PMID 7630935, 2236013. Note: The isoform GA20OX1 of Arabidopsis thaliana gibberellin 20-oxidase (GA 20-oxidase) was expressed in E. coli. The bacterial cell lysate containing the recombinant GA 20-oxidase could convert GA12 mostly into GA15 and GA9 although GA24, as well as trace amounts of GA25. Additionally, GA20X1 was able to use GA53 as substrate albeit with lesser efficiency [PMID 7630935]. Nonetheless when GA53 was used as substrate, only GA44 was detected as a product of the reaction. This is in contrast to the activity of Pisum sativum gibberellin 20-oxidase, which could convert GA53 into several gibberellins of the early 13-hydroxylation branch of the gibberellin biosynthesis pathway. At the time of this review, this enzyme has not been further characterized.
   enzyme: gibberellin 20-oxidase, encoded by GA20ox2 (AT5G51810); evidence: PMID 7630935. Note: The isoform GA20OX2 of Arabidopsis thaliana gibberellin 20-oxidase (GA 20-oxidase) was expressed in E. coli. The bacterial cell lysate containing the recombinant GA 20-oxidase converts GA12 mostly into GA9 with only minute amounts of GA15, GA24 and GA25. Additionally, GA20X2 was able to use GA53 as substrate albeit with lesser efficiency [PMID 7630935]. Nonetheless when GA53 was used as substrate, only GA44 was detected as a product of the reaction. This is in contrast to the activity of Pisum sativum gibberellin 20-oxidase, which could convert GA53 into several gibberellins of the early 13-hydroxylation branch of the gibberellin biosynthesis pathway. At the time of this review, this enzyme has not been further characterized.
   enzyme: gibberellin 20-oxidase, encoded by GA20ox3 (AT5G07200); evidence: PMID 7630935. Note: The isoform GA20OX3 of Arabidopsis thaliana gibberellin 20-oxidase (GA 20-oxidase) was expressed in E. coli. The bacterial cell lysate containing the recombinant GA 20-oxidase efficiently converts GA12 mostly into GA9 (95%) as well as small amounts of GA25 (5%). Unlike the two Arabidopsis GA 20-oxidase GA20OX1 and GA20OX2, no traces of GA15 GA24 were detected [PMID 7630935]. Additionally, of the three Arabidopsis GA20X mentioned here, GA20OX3 was the only one that could convert GA53 relatively efficiently [PMID 7630935]. The conversion of GA53 led to the production of GA44 as well as small amounts of GA19 and GA20. At the time of this review, this enzyme has not been further characterized.
   enzyme: enzyme, encoded by AT4G23340
3. gibberellin A24 + dioxygen + 2-oxoglutarate => H+ + gibberellin A9 + 2 CO2 + succinate (EC 1.14.11)
   enzyme: gibberellin 20-oxidase, encoded by GA20ox1 (AT4G25420); evidence: PMID 7630935, 2236013. Note: The isoform GA20OX1 of Arabidopsis thaliana gibberellin 20-oxidase (GA 20-oxidase) was expressed in E. coli. The bacterial cell lysate containing the recombinant GA 20-oxidase could convert GA12 mostly into GA15 and GA9 although GA24, as well as trace amounts of GA25. Additionally, GA20X1 was able to use GA53 as substrate albeit with lesser efficiency [PMID 7630935]. Nonetheless when GA53 was used as substrate, only GA44 was detected as a product of the reaction. This is in contrast to the activity of Pisum sativum gibberellin 20-oxidase, which could convert GA53 into several gibberellins of the early 13-hydroxylation branch of the gibberellin biosynthesis pathway. At the time of this review, this enzyme has not been further characterized.
   enzyme: gibberellin 20-oxidase, encoded by GA20ox2 (AT5G51810); evidence: PMID 7630935. Note: The isoform GA20OX2 of Arabidopsis thaliana gibberellin 20-oxidase (GA 20-oxidase) was expressed in E. coli. The bacterial cell lysate containing the recombinant GA 20-oxidase converts GA12 mostly into GA9 with only minute amounts of GA15, GA24 and GA25. Additionally, GA20X2 was able to use GA53 as substrate albeit with lesser efficiency [PMID 7630935]. Nonetheless when GA53 was used as substrate, only GA44 was detected as a product of the reaction. This is in contrast to the activity of Pisum sativum gibberellin 20-oxidase, which could convert GA53 into several gibberellins of the early 13-hydroxylation branch of the gibberellin biosynthesis pathway. At the time of this review, this enzyme has not been further characterized.
   enzyme: gibberellin 20-oxidase, encoded by GA20ox3 (AT5G07200); evidence: PMID 7630935. Note: The isoform GA20OX3 of Arabidopsis thaliana gibberellin 20-oxidase (GA 20-oxidase) was expressed in E. coli. The bacterial cell lysate containing the recombinant GA 20-oxidase efficiently converts GA12 mostly into GA9 (95%) as well as small amounts of GA25 (5%). Unlike the two Arabidopsis GA 20-oxidase GA20OX1 and GA20OX2, no traces of GA15 GA24 were detected [PMID 7630935]. Additionally, of the three Arabidopsis GA20X mentioned here, GA20OX3 was the only one that could convert GA53 relatively efficiently [PMID 7630935]. The conversion of GA53 led to the production of GA44 as well as small amounts of GA19 and GA20. At the time of this review, this enzyme has not been further characterized.
   enzyme: Gibberellin 20 oxidase 4, encoded by GA20ox4 (AT1G60980)
   enzyme: enzyme, encoded by AT4G23340
4. gibberellin A9 + 2-oxoglutarate + dioxygen => gibberellin A4 + succinate + CO2 (EC 1.14.11)
   enzyme: gibberellin9 3-oxidase, encoded by GA3ox2 (AT1G80340); evidence: PMID 9836749. Note: The Arabidopsis thaliana GA4H gene was isolated through sequence similarity with another Arabidopsis gibberellin 3-oxidase (GA3ox1). The gene was heterologously expressed in E. coli. The recombinant protein was said by the authors to catalyze the conversion of both GA9 and GA20, although the data was not shown [PMID 9836749].
   enzyme: gibberellin 3-oxidase, encoded by GA3ox1 (AT1G15550); evidence: PMID 2236013, 9625708. Note: The GA4 gene was isolated from floral apices of the ga1-2 mutant of Arabidopsis thaliana L. Heynh. This gene was shown to encode a gibberellin 3β-hydroxylase (GA3OX). The recombinant GA 3β-oxidase was expressed in E. coli, the bacterial cell lysates of which was used to assess the conversion efficiency of the protein towards a number of radiolabeled gibberellins (GAs) [PMID 9625708]. Of the various GAs tested GA9 was the preferred substrate, which is consistent with the predominance of non-13-hydroxylated GAs in Arabidopsis. GA3OX was also shown to efficiently convert GA20 and to a lesser extent GA15, GA24 and GA44 [PMID 9625708]. Interestingly, the closed lactone form of GA15 was hydroxylated almost as efficiently as GA20 (see reaction gibberellin A15 (closed lactone form) + dioxygen + 2-oxoglutarate => gibberellin A37 (closed lactone form) + succinate + CO2), while the open lactone was a poor substrate [PMID 9625708]. In general, C19-GAs are much better substrates for GA3OX than C19-GAs.
5. gibberellin A24 + 2-oxoglutarate + dioxygen => H+ + gibberellin A25 + CO2 + succinate (EC 1.14.11)
   enzyme: gibberellin 20-oxidase, encoded by GA20ox1 (AT4G25420); evidence: PMID 7630935, 2236013. Note: The isoform GA20OX1 of Arabidopsis thaliana gibberellin 20-oxidase (GA 20-oxidase) was expressed in E. coli. The bacterial cell lysate containing the recombinant GA 20-oxidase could convert GA12 mostly into GA15 and GA9 although GA24, as well as trace amounts of GA25. Additionally, GA20X1 was able to use GA53 as substrate albeit with lesser efficiency [PMID 7630935]. Nonetheless when GA53 was used as substrate, only GA44 was detected as a product of the reaction. This is in contrast to the activity of Pisum sativum gibberellin 20-oxidase, which could convert GA53 into several gibberellins of the early 13-hydroxylation branch of the gibberellin biosynthesis pathway. At the time of this review, this enzyme has not been further characterized.
   enzyme: gibberellin 20-oxidase, encoded by GA20ox2 (AT5G51810); evidence: PMID 7630935. Note: The isoform GA20OX2 of Arabidopsis thaliana gibberellin 20-oxidase (GA 20-oxidase) was expressed in E. coli. The bacterial cell lysate containing the recombinant GA 20-oxidase converts GA12 mostly into GA9 with only minute amounts of GA15, GA24 and GA25. Additionally, GA20X2 was able to use GA53 as substrate albeit with lesser efficiency [PMID 7630935]. Nonetheless when GA53 was used as substrate, only GA44 was detected as a product of the reaction. This is in contrast to the activity of Pisum sativum gibberellin 20-oxidase, which could convert GA53 into several gibberellins of the early 13-hydroxylation branch of the gibberellin biosynthesis pathway. At the time of this review, this enzyme has not been further characterized.
   enzyme: gibberellin 20-oxidase, encoded by GA20ox3 (AT5G07200); evidence: PMID 7630935. Note: The isoform GA20OX3 of Arabidopsis thaliana gibberellin 20-oxidase (GA 20-oxidase) was expressed in E. coli. The bacterial cell lysate containing the recombinant GA 20-oxidase efficiently converts GA12 mostly into GA9 (95%) as well as small amounts of GA25 (5%). Unlike the two Arabidopsis GA 20-oxidase GA20OX1 and GA20OX2, no traces of GA15 GA24 were detected [PMID 7630935]. Additionally, of the three Arabidopsis GA20X mentioned here, GA20OX3 was the only one that could convert GA53 relatively efficiently [PMID 7630935]. The conversion of GA53 led to the production of GA44 as well as small amounts of GA19 and GA20. At the time of this review, this enzyme has not been further characterized.
   follows step 2
6. gibberellin A25 + 2-oxoglutarate + dioxygen => gibberellin A13 + succinate + CO2 (EC 1.14.11)
   no enzyme is linked to this step in the database
7. gibberellin A24 + 2-oxoglutarate + dioxygen => gibberellin A36 + succinate + CO2 (EC 1.14.11)
   enzyme: gibberellin 3-oxidase, encoded by GA3ox1 (AT1G15550); evidence: PMID 2236013, 9625708. Note: The GA4 gene was isolated from floral apices of the ga1-2 mutant of Arabidopsis thaliana L. Heynh. This gene was shown to encode a gibberellin 3β-hydroxylase (GA3OX). The recombinant GA 3β-oxidase was expressed in E. coli, the bacterial cell lysates of which was used to assess the conversion efficiency of the protein towards a number of radiolabeled gibberellins (GAs) [PMID 9625708]. Of the various GAs tested GA9 was the preferred substrate, which is consistent with the predominance of non-13-hydroxylated GAs in Arabidopsis. GA3OX was also shown to efficiently convert GA20 and to a lesser extent GA15, GA24 and GA44 [PMID 9625708]. Interestingly, the closed lactone form of GA15 was hydroxylated almost as efficiently as GA20 (see reaction gibberellin A15 (closed lactone form) + dioxygen + 2-oxoglutarate => gibberellin A37 (closed lactone form) + succinate + CO2), while the open lactone was a poor substrate [PMID 9625708]. In general, C19-GAs are much better substrates for GA3OX than C19-GAs.
   follows step 2

Genes (11): GA20OX1, GA20OX2, GA20OX5, GA20OX3, GA20OX4, AT4G23340, GA3OX2, GA3OX1, AT3G19010, AT1G14120, AT1G14130

Pathway name: gibberellin biosynthesis I (non C-3, non C-13 hydroxylation)

Identifier: PWY-5070
Pathway class: Gibberellin biosynthesis
Linked pathways: gibberellin A12 -> gibberellin A₁₂ biosynthesis
References: PMID 5638147, 11986764, 15075394, 12475622

Summary:
Supporting evidence for this pathway in Arabidopsis thaliana col: The expected taxonomic range of the pathway includes Arabidopsis thaliana col, and, enzyme(s) that catalyzes one or more of the key reactions in this pathway were predicted in Arabidopsis thaliana col. Summary from MetaCyc: General Background At the time of this review, 136 fully characterized gibberellins (starting with GA1 [PMID 5638147]) have been identified in more than a hundred vascular plant species, seven bacteria and seven fungi [PMID 11986764]. Of these gibberellins only a few have biological activity. Many of the GAs identified early in the history of the discovery of these hormones are the ones which possess the highest biological activity. These include GA1, GA3, GA4, GA5, GA6 and GA7. GA1 is the most active GA for stem elongation in Zea mays and Pisum sativum, while GA4 is the most active GA in Cucurbitaceae and in Arabidopsis thaliana. GA3 (gibberellic acid), on the other hand, has been identified in more than 40 plants and is the major GA in the fungus Gibberella fujikuroi. GA3 is used commercially to promote seed germination, stem elongation and fruit growth. In Lolium, GA5 and GA6 have been shown to enhance flowering, whilst GA1 and GA4 enhanced stem elongation [PMID 12475622]. Gibberellins are diterpenes which, in higher plants, are synthesized in the plastids from glyceraldehyde-3-phosphate and pyruvate via the isopentenyl diphosphate (IPP). They all have either 19 or 20 carbon units grouped into either four or five ring systems (see gibberellin A12 and gibberellin A9, respectively). The fifth ring is a lactone ring. GAs containing a tetracyclic ent-gibberellane structure (gibberellin A12) are called C20-GAs, whereas GAs containing a pentacyclic 20-nor-ent-gibberellane structure (gibberellin A9) are called C19-GAs. C20-GAs do not usually have biological activity but can be metabolized to active C19-GAs (note that not all C19-GAs are bioactive). Gibberellins are believed to be synthesized in young tissues of the shoot and also the developing seed. It is uncertain whether young root tissues also produce gibberellins. There is also some evidence that leaves may be the source of some biosynthesis. Active gibberellins show many physiological effects, each depending on the type of gibberellin present as well as the species of plant. Some of the physiological processes stimulated by gibberellins are: i) stimulation of stem elongation by stimulating cell division and elongation, ii) stimulation of bolting/flowering in response to long days, iii) interruption of seed dormancy in plants requiring stratification or light to induce germination, iv) stimulation of enzyme production (α-amylases) in germinating cereal grains for mobilization of seed reserves, v) induction of maleness in dioecious flowers (sex expression), vi) parthenocarpic (seedless) fruit development, and vii) delay of senescence in leaves and citrus fruits. Certain commercial chemicals which are used to stunt growth do so in part because they block the synthesis of gibberellins. Some of these chemicals are phosphon D, AMO-1618, cycocel, ancymidol and paclobutrazol (more inhibitors of GA biosynthesis can be found in ). During active growth, the plant will maintain giberellin homeostasis by metabolizing most gibberellins by rapid hydroxylation to inactive conjugates. Active gibberellin A3 is degraded much slower which helps to explain the symptoms observed in the disease bakanae caused by the rice pathogen Gibberella fujikuroi. This pathogen produces large amounts of GA3 which it secretes. Inactive conjugates might be stored or translocated via the phloem and xylem before their release (activation) at the proper time and in the proper tissue. About This Pathway GA12, the first true gibberellin is synthesized in plastids (see gibberellin A₁₂ biosynthesis). It is then further oxidized in the cytosol to a wide range of gibberellins. Depending on the sequence of hydroxylation at the 3β- and 13-positions, parallel pathways branch from GA12 to the C19-GAs, the number and prevalence of these branch pathways varying from species to species. The presence of the non 3, 13-hydroxylation branch pathway (also known as late 3, 13-hydroxylation), a pathway originating from GA12 and leading to the hydroxylated C19 GA4 has been demonstrated in many species including rice, wheat and Arabidopsis thaliana [PMID 15075394, 16160850, 2236013]. Enzymes: The reactions of this pathway are catalyzed by 2-oxoglutarate-dependent dioxygenases. The first enzyme, gibberellin 20-oxidase, catalyzes the removal of C-20, thereby forming the C19-skeleton in GA4. This enzyme performs the sequential oxidation of C-20 to the alcohol and aldehyde, followed by the removal of the C atom through formation of the 4, 10-lactone ring. The alcohol intermediate (GA15) must be in its open lactone form (free alcohol) to be catalyzed by the enzyme. It is however extracted from plants in its closed δ-lactone form (gibberellin A15 (closed lactone form)) which is no longer oxidized by GA20-oxidases. Although it is not certain whether this form occurs naturally in planta or is an artifact of the extraction procedure, it is interesting to note that spinach cell-free extracts contain an enzyme able to catalyze the conversion of the δ-lactone form to its free alcohol form. Additional oxidation reactions leading to the formation of growth-active GAs such as GA4 are performed by gibberellin 3-oxidases which, depending on the species, are varyingly regiospecific.
